Regulon: sigM regulon
Organism: Bacillus subtilis subsp. subtilis str. 168
Source: Abasy Atlas
Regulator gene: BSU09520, RNA polymerase ECF (extracytoplasmic function)-type sigma factor (sigma(M))

Activated targets (93):
- minC (BSU28000), septum site-determining protein MinC: weak evidence
- minD (BSU27990), septum site-determining protein MinD: weak evidence
- ysxA (BSU28040), conserved nucleotide-related metabolism protein: weak evidence
- yjbC (BSU11490), acetyltransferase YjbC: weak evidence
- mreB (BSU28030), rod shape-determining protein MreB: weak evidence
- mreC (BSU28020), cell shape-determining protein MreC: weak evidence
- mreD (BSU28010), rod shape-determining protein MreD: weak evidence
- disA (BSU00880), diadenylate cyclase; DNA integrity scanning protein; cell cycle checkpoint DNA scanning protein: weak evidence
- clpC (BSU00860), negative regulator of genetic competence ClpC/MecB: weak evidence
- yacD (BSU00720), peptidyl-prolyl cis-trans isomerase: weak evidence
- ylxW (BSU15250), hypothetical protein: weak evidence
- ylxX (BSU15260), hypothetical protein: weak evidence
- yebC (BSU06380), hypothetical protein: weak evidence
- divIC (BSU00620), cell division protein DivIC: weak evidence
- divIB (BSU15240), cell division protein DivIB: weak evidence
- yrhH (BSU27180), methyltransferase: weak evidence
- ftsH (BSU00690), ATP-dependent zinc metalloprotease FtsH: weak evidence
- ywzH (BSU38499), membrane protein: weak evidence
- bscR (BSU27170), TetR family transcriptional regulator: weak evidence
- abh (BSU14480), transition state regulator Abh: weak evidence
- ywbO (BSU38250), hypothetical protein: weak evidence
- murB (BSU15230), UDP-N-acetylenolpyruvoylglucosamine reductase: weak evidence
- sigM (BSU09520), RNA polymerase sigma factor SigM: weak evidence
- murF (BSU04570), UDP-N-acetylmuramoyl-tripeptide--D-alanyl-D- alanine ligase: weak evidence
- murG (BSU15220), UDP-N-acetylglucosamine--N-acetylmuramyl- (pentapeptide) pyrophosphoryl-undecaprenol N-acetylglucosamine transferase: weak evidence
- metA (BSU21910), homoserine O-succinyltransferase: weak evidence
- ddl (BSU04560), D-alanine--D-alanine ligase: weak evidence
- yacL (BSU00890), PIN and TRAM-domain containing protein YacL: weak evidence
- sbp (BSU15270), small basic protein: weak evidence
- cysK (BSU00730), cysteine synthase: weak evidence
- ywaC (BSU38480), GTP pyrophosphokinase YwaC: weak evidence
- yabP (BSU00600), spore protein YabP: weak evidence
- yabQ (BSU00610), spore protein YabQ: weak evidence
- yabR (BSU00630), hypothetical protein: weak evidence
- yqjL (BSU23830), hypothetical protein: weak evidence
- efeU (BSU38280), ferrous iron permease EfeU: weak evidence
- pbpX (BSU16950), penicillin-binding protein PbpX: weak evidence
- efeN (BSU38260), deferrochelatase/peroxidase EfeN: weak evidence
- efeM (BSU38270), iron uptake system component EfeM: weak evidence
- comN (BSU27660), post-transcriptional regulator: weak evidence
- ispD (BSU00900), 2-D-methyl-D-erythritol 4-phosphate cytidylyltransferase: weak evidence
- ispF (BSU00910), 2-D-methyl-D-erythritol 2,4-cyclodiphosphate synthase: weak evidence
- yabM (BSU00570), membrane protein: weak evidence
- yabN (BSU00580), hypothetical protein: weak evidence
- recU (BSU22310), holliday junction resolvase RecU: weak evidence
- ugtP (BSU21920), processive diacylglycerol glucosyltransferase: weak evidence
- ytpB (BSU30500), tetraprenyl-beta-curcumene synthase: weak evidence
- ytpA (BSU30510), phospholipase YtpA: weak evidence
- spxA (BSU11500), regulatory protein spx: weak evidence
- lytR (BSU35650), transcriptional regulator LytR: weak evidence
- radA (BSU00870), DNA repair protein RadA: weak evidence
- ydaH (BSU04230), hypothetical protein: weak evidence
- hprT (BSU00680), hypoxanthine-guanine phosphoribosyltransferase: weak evidence
- yceC (BSU02890), stress response protein SCP2: weak evidence
- yceG (BSU02930), hypothetical protein: weak evidence
- yceF (BSU02920), membrane protein: weak evidence
- yceE (BSU02910), hypothetical protein: weak evidence
- yceD (BSU02900), general stress protein 16U: weak evidence
- yceH (BSU02940), hypothetical protein: weak evidence
- yhdK (BSU09500), anti-sigma-M factor YhdK: weak evidence
- yhdL (BSU09510), anti-sigma-M factor YhdL: weak evidence
- dltA (BSU38500), D-alanine--poly(phosphoribitol) ligase subunit 1: weak evidence
- dltB (BSU38510), protein DltB: weak evidence
- dltC (BSU38520), D-alanine--poly(phosphoribitol) ligase subunit 2: weak evidence
- dltD (BSU38530), poly D-alanine transfer protein DltD: weak evidence
- dltE (BSU38540), oxidoreductase: weak evidence
- ywtE (BSU35850), hypothetical protein: weak evidence
- ywtF (BSU35840), transcriptional regulator YwtF: weak evidence
- bcrC (BSU36530), undecaprenyl-diphosphatase BcrC: weak evidence
- yngA (BSU18170), membrane protein: weak evidence
- yngB (BSU18180), UTP--glucose-1-phosphate uridylyltransferase YngB: weak evidence
- yngC (BSU18190), membrane protein: weak evidence
- cypE (BSU27160), cytochrome P450 CYP102A3: weak evidence
- tilS (BSU00670), tRNA(ile)-lysidine synthase: weak evidence
- mcsA (BSU00840), hypothetical protein: weak evidence
- ypbG (BSU22980), hypothetical protein: weak evidence
- mcsB (BSU00850), ATP:guanido phosphotransferase YacI: weak evidence
- ywnJ (BSU36540), membrane protein: weak evidence
- rodA (BSU38120), rod shape-determining protein RodA: weak evidence
- ypuA (BSU23370), hypothetical protein: weak evidence
- ycgR (BSU03250), hypothetical protein: weak evidence
- ypuD (BSU23300), hypothetical protein: weak evidence
- yraA (BSU27020), cysteine protease YraA: weak evidence
- ponA (BSU22320), penicillin-binding protein 1A/1B: weak evidence
- rapD (BSU36380), response regulator aspartate phosphatase D: weak evidence
- secDF (BSU27650), protein translocase subunit SecDF: weak evidence
- coaX (BSU00700), type III pantothenate kinase: weak evidence
- maf (BSU28050), septum formation protein Maf: weak evidence
- hslO (BSU00710), 33 kDa chaperonin: weak evidence
- ycgQ (BSU03240), hypothetical protein: weak evidence
- ltaS1 (BSU07260), exported glycerol phosphate lipoteichoic acid synthetase and anion-binding protein: weak evidence
- ctsR (BSU00830), transcriptional regulator CtsR: weak evidence
- yabO (BSU00590), hypothetical protein: weak evidence
